Regulon: Rex regulon
Species: Lactobacillus casei ATCC 334
Database: RegPrecise 3
Biological process: Energy metabolism
Effector: NADH
Regulator family: Rex
Regulator locus tag: LSEI_1250, LSEI_2245
Regulog: Rex - Lactobacillaceae
Regulator type: Transcription factor
Regulation mode: repressor
Size: 3 genes in 3 operons
Method: comparative genomics reconstruction; positions are relative to the first gene's start codon

Regulated operons:
- rex2. Site: ATGTGAAAAGAGTAACAA at -39 (score 4.6). Genes: rex2 (LSEI_1250): Redox-sensitive transcriptional regulator Rex paralog.
- noxE. Sites: TTAATAAATATTTCACAA at -109 (score 5); TTGTGAAAAGGTTATCAA at -40 (score 5). Genes: noxE (LSEI_0285): NADH oxidase (EC 1.6.99.3).
- adhE. Sites: TCGTGAAAAAATTCACCA at -106 (score 5); TTGTTTACAAAATCACAA at -85 (score 4.7); TTGTGAAATGGTTAACAA at -49 (score 5.4). Genes: adhE (LSEI_0775): Alcohol dehydrogenase (EC 1.1.1.1), Fe-dependent; Acetaldehyde dehydrogenase (EC 1.2.1.10).
